MNXR113502: 2-nitroimidazole nitrohydrolase

Reaction: nitrite (MNXM107) + H(+) (MNXM1) + 1,3-dihydro-2H-imidazol-2-one (MNXM32277) = 2-nitroimidazole (MNXM43203) + H2O (WATER)
Mass and charge balanced.
Compounds:
- nitrite (MNXM107; chebi:16301), NO2, charge -1, SMILES O=N[O-]
- H(+) (MNXM1; mnx:PROTON), H, charge 1, SMILES [H+]
- 1,3-dihydro-2H-imidazol-2-one (MNXM32277; chebi:51022), C3H4N2O, charge 0, SMILES O=C1NC=CN1
- 2-nitroimidazole (MNXM43203; chebi:67135), C3H3N3O2, charge 0, SMILES O=[N+]([O-])C1=NC=CN1
- H2O (WATER; mnx:WATER), H2O, charge 0, SMILES [H]O[H]
EC numbers: 3.5.99.9 (2-nitroimidazole nitrohydrolase)

The same reaction in each source database:
- KEGG R10133 (2-nitroimidazole nitrohydrolase): Azomycin + H2O <=> Imidazol-2-one + Nitrite
- MetaCyc RXN-13558: 2-nitroimidazole + H2O => 1,3-dihydro-2H-imidazol-2-one + nitrite + H+
- Rhea 34271: 2-nitroimidazole + H2O = 1,3-dihydro-2H-imidazol-2-one + nitrite + H(+)
- ModelSEED rxn40027 (2-nitroimidazole nitrohydrolase): H2O + Azomycin = Nitrite + Imidazol-2-one
